Relations of Homo sapiens SPEG in HumanCyc, through Pathway Commons
Pathway Commons derived these pairs by rule from the database's reactions. Any PMIDs belong to those reactions, and may not test the pair.

SPEG catalyses a step that follows the step catalysed by OGA [PMID 11788610].